Organism: Bos taurus
Type: enzyme
General function: Involved in inward rectifier potassium channel activity

## Associated metabolites
Potassium

Protein: KCNJ15 protein (gene KCNJ15, UniProt A5PJL2, BMDBP02630)